MNXR115789: cyclohexanone dehydrogenase

Reaction: a reduced two electron carrier (MNXM36) + cyclohex-2-enone (MNXM4541) = cyclohexanone (MNXM835) + Acceptor (MNXM8975)
Not balanced or not checked.
EC numbers: 1.3.99.14 (cyclohexanone dehydrogenase)

The same reaction in each source database:
- MetaCyc CYCLOHEXANONE-DEHYDROGENASE-RXN: cyclohexanone + an oxidized electron carrier = cyclohex-2-enone + a reduced two electron carrier
- ModelSEED rxn19334 (cyclohexanone dehydrogenase; CYCLOHEXANONE-DEHYDROGENASE-RXN.c; cyclohexanone:(acceptor) 2-oxidoreductase; cyclohexanone:acceptor 2-oxidoreductase): Cyclohexanone + Acceptor = Cyclohex-2-enone + Donor-H2
